Relations of Homo sapiens IL19 in Comparative Toxicogenomics Database, through Pathway Commons
This database curates links between chemicals and genes. Its gene-to-gene pairs are inferred by rule, often only because both genes are linked to the same chemical, so the cited papers may not show a direct effect.

IL19 has its state changed by SLC22A6 [PMID 24714768, 25448811, 29738843]; SLC31A1 [PMID 24714768, 25594011].
IL19 is affected by 3,3',5,5'-tetrabromobisphenol A [PMID 36126549]; Arsenic Trioxide [PMID 20458559]; CGP 52608 [PMID 28238834]; adefovir pivoxil [PMID 24714768]; benzo[a]pyrene [PMID 27901495]; bisphenol A [PMID 25181051, 31715268, 36126549]; cadmium atom [PMID 35301059]; cidofovir anhydrous [PMID 24714768]; cisplatin [PMID 24714768]; crocidolite asbestos [PMID 24160326]; ifosfamide [PMID 24714768]; lipopolysaccharide; nickel atom [PMID 25583101]; triclosan [PMID 20507366]; zoledronic acid [PMID 24714768].
IL19 is in a complex with RORA.